(R)-pantothenate biosynthesis in Chlorobium chlorochromatii (strain CaD3)

Class: Cofactor biosynthesis

Sub-pathway: (R)-pantoate from 3-methyl-2-oxobutanoate
Step 1 of 2: 3-methyl-2-oxobutanoate hydroxymethyltransferase, gene panB (Cag_0907), UniProt Q3AS53, EC 2.1.2.11
  (6R)-5,10-methylene-5,6,7,8-tetrahydrofolate + 3-methyl-2-oxobutanoate + H2O = 2-dehydropantoate + (6S)-5,6,7,8-tetrahydrofolate [RHEA:11824]
  Cofactors: Mg(2+)
  Location: Cytoplasm
  Function: Catalyzes the reversible reaction in which hydroxymethyl group from 5,10-methylenetetrahydrofolate is transferred onto alpha-ketoisovalerate to form ketopantoate.
  Evidence for the pathway: by sequence model

Sub-pathway: beta-alanine from L-aspartate
Step 1 of 1: Aspartate 1-decarboxylase, gene panD (Cag_1450), UniProt Q3AQL9, EC 4.1.1.11
  L-aspartate + H(+) = beta-alanine + CO2 [RHEA:19497]
  Cofactors: pyruvate
  Location: Cytoplasm
  Function: Catalyzes the pyruvoyl-dependent decarboxylation of aspartate to produce beta-alanine.
  Evidence for the pathway: by sequence model

Sub-pathway: (R)-pantothenate from (R)-pantoate and beta-alanine
Step 1 of 1: Pantothenate synthetase, gene panC (Cag_1707), UniProt Q3APW7, EC 6.3.2.1
  (R)-pantoate + beta-alanine + ATP = (R)-pantothenate + AMP + diphosphate + H(+) [RHEA:10912]
  Location: Cytoplasm
  Function: Catalyzes the condensation of pantoate with beta-alanine in an ATP-dependent reaction via a pantoyl-adenylate intermediate.
  Evidence for the pathway: by sequence model
